# Protein cyaY (cyaY, b3807, UniProt P27838)

Organism: Escherichia coli K-12 MG1655
General function: Inorganic ion transport and metabolism
Specific function: Specific function unknown

## Reactions
Adenosine triphosphate + FADH2 + 2 Iron + Water + SufBCD scaffold complex + 2 SufSE with bound sulfur => ADP + FAD + 7 Hydrogen ion + Phosphate + SufBCD with bound [2Fe-2S] cluster + 2 SufSE sulfur acceptor complex
Adenosine triphosphate + FADH2 + 2 Iron + Water + SufBCD with bound [2Fe-2S] cluster + 2 SufSE with bound sulfur => ADP + FAD + 7 Hydrogen ion + Phosphate + SufBCD with two bound [2Fe-2S] clusters + 2 SufSE sulfur acceptor complex
FADH2 + 2 Iron + 2 IscS with bound sulfur + IscU scaffold protein => FAD + 6 Hydrogen ion + 2 IscS sulfur acceptor protein + IscU with bound [2Fe-2S] cluster
FADH2 + 2 Iron + 2 IscS with bound sulfur + IscU with bound [2Fe-2S] cluster => FAD + 6 Hydrogen ion + 2 IscS sulfur acceptor protein + IscU with two bound [2Fe-2S] clusters

## Metabolites
Adenosine triphosphate; ADP; FAD; FADH2; Hydrogen ion; Iron; Phosphate; Water

## References
PMID 6393056, PMID 9278503, PMID 10908679, PMID 8418825, PMID 1379743, PMID 16738553, PMID 10452520, PMID 8874804